L-phenylalanine degradation in Xanthomonas oryzae pv. oryzae (strain PXO99A)

Class: Amino-acid degradation

Sub-pathway: acetoacetate and fumarate from L-phenylalanine
Step 4 of 6: Homogentisate 1,2-dioxygenase, gene hmgA (PXO_04215), UniProt B2SM18, EC 1.13.11.5
  homogentisate + O2 = 4-maleylacetoacetate + H(+) [RHEA:15449]
  Cofactors: Fe cation
  Evidence for the pathway: by sequence model
